Pathway figure: The proposed role of high CORT levels on the proinflammatory response triggered by LPS and related to MAP kinase–NFKB pathway in rat brain
Paper: Glucocorticoids Exacerbate Lipopolysaccharide-Induced Signaling in the Frontal Cortex and Hippocampus in a Dose-Dependent Manner. Carolina Demarchi Munhoz, et al. J Neurosci. 2010 Oct 13;30(41):13690-13698. PMC3842494, F8
Possible Homo sapiens genes, matched automatically to the figure's text: TLR4, GC, IL1B, IL16

Caption: Schematic of the proposed role of high CORT levels on the proinflammatory response triggered by LPS and related to MAP kinase–NF-κB pathway in rat brain. Normally, LPS binds to TLR4 and activates the MAP kinase pathway, thus activating NF-κB and increasing expression of proinflammatory cytokines. Basal levels of GCs inhibit this pathway through a number of steps, including (1) GR interacting with the p65 subunit of NF-κB, (2) increasing the expression of the inhibitory protein IκB-α, and (3) increasing expression of anti-inflammatory genes such as IL-1ra and MKP-1 (A). However, when GC exposure is elevated and prolonged, the hormone increases and potentiates the proinflammatory response related to MAP kinase–NF-κB pathway (B). Straight lines indicate activation and dotted lines indicate inhibition.
